Relations of Homo sapiens YEATS2 in Comparative Toxicogenomics Database, through Pathway Commons
This database curates links between chemicals and genes. Its gene-to-gene pairs are inferred by rule, often only because both genes are linked to the same chemical, so the cited papers may not show a direct effect.

YEATS2 has its state changed by AQP7 [PMID 11972053, 32406909]; AQP9 [PMID 11972053, 19341753, 32406909]; AS3MT [PMID 28537708, 32406909]; CTSL [PMID 23968587, 32406909]; GSTO1 [PMID 16930657, 32406909]; OGA; PNP [PMID 12928150, 19248796, 32406909]; SLCO1B1 [PMID 16479312, 32406909].
YEATS2 is affected by Aflatoxin B2 alpha [PMID 30157460]; FR900359 [PMID 37730182]; aflatoxin B1 [PMID 30157460]; arsenite(3-) [PMID 32406909]; benzo[a]pyrene [PMID 30157460, 32234424]; benzo[e]pyrene [PMID 30157460]; bisphenol A [PMID 25047013, 30816183, 32528016, 34947998, 37581432]; cadmium dichloride [PMID 25596134]; caffeine [PMID 35688186]; chloroacetaldehyde [PMID 25596134]; cidofovir anhydrous [PMID 25596134]; cisplatin [PMID 25596134]; clodronic acid [PMID 25596134]; cobalt dichloride [PMID 19376846, 22202117]; cyclosporin A [PMID 25596134]; dicrotophos [PMID 28302478]; dioxygen [PMID 25596134]; enzyme inhibitor [PMID 23301498]; folic acid [PMID 21867686]; hydrogen peroxide [PMID 18951874]; ifosfamide [PMID 25596134]; kojic acid [PMID 16595896]; levonorgestrel [PMID 19074003]; methapyrilene [PMID 30157460]; sunitinib [PMID 31533062].
YEATS2 is affected by temozolomide [PMID 31758290]; testosterone enanthate [PMID 17440010]; testosterone undecanoate [PMID 19074003]; zinc dichloride [PMID 22202117].
YEATS2 is in a complex with G3BP1.